Pectin degradation in Cereibacter sphaeroides (strain ATCC 17025 / ATH 2.4.3) (Rhodobacter sphaeroides)

Class: Glycan metabolism

Sub-pathway: 2-dehydro-3-deoxy-D-gluconate from pectin
Step 4 of 5: 4-deoxy-L-threo-5-hexosulose-uronate ketol-isomerase, gene kduI (Rsph17025_2407), UniProt A4WV81, EC 5.3.1.17
  5-dehydro-4-deoxy-D-glucuronate = 3-deoxy-D-glycero-2,5-hexodiulosonate [RHEA:23896]
  Cofactors: Zn(2+)
  Evidence for the pathway: by sequence model
